hinokiresinol biosynthesis

4 reactions in ModelSEED biochemistry, ordered through shared intermediates.

1. coumarate acyltransferase (rxn47844): 4-Coumaroyl-CoA + p-Coumaryl alcohol <=> CoA + 4-coumaryl-4-coumarate. dG'0 -1.3 +/- 0.6 kcal/mol (eQuilibrator)
2. unnamed reaction (rxn42462): 4-coumaryl-4-coumarate => CO2 + (7R)-(E)-hinokiresinol
3. unnamed reaction (rxn43312): 4-coumaryl-4-coumarate => CO2 + cis-Hinokiresinol
4. unnamed reaction (rxn45205): 4-coumaryl-4-coumarate => CO2 + (7S)-(E)-hinokiresinol

Classes: Phenylpropanoid Derivative Biosynthesis; Secondary Metabolite Biosynthesis